Protein: REST (RE1 silencing transcription factor)
Species: Homo sapiens
Database: PhosphoSitePlus regulatory sites
Protein type: C2H2-type zinc finger protein; Cell development/differentiation; DNA-binding; Transcription factor
UniProt: Q13127

Modified sites with a known effect (5):
- S861 phosphorylation: SVSTEDLsPPSPPLP | function: protein degradation; molecular association, regulation; protein conformation | process: cell differentiation, inhibited; transcription, induced | protein binding: BTRC (induced); RCOR1 (disrupted); PIN1 (induced) | PMID 25197063; 30217818
- S864 phosphorylation: TEDLSPPsPPLPKEN | function: protein degradation; molecular association, regulation; protein conformation | process: cell differentiation, inhibited; transcription, induced | protein binding: BTRC (induced); RCOR1 (disrupted); PIN1 (induced) | PMID 25197063; 30217818
- S1024 phosphorylation: SDLSDNMsEGSDDSG | function: protein degradation; ubiquitination | PMID 29156689
- S1027 phosphorylation: SDNMSEGsDDSGLHG | function: protein degradation; ubiquitination | PMID 29156689
- S1030 phosphorylation: MSEGSDDsGLHGARP | function: protein degradation; ubiquitination | process: carcinogenesis, induced; cell growth, induced | PMID 25453754; 29156689
